# Chorionic villi
Organism: Homo sapiens
Source: UniProt tissue, tissue

Members (4):
1. AK6, BYSL, PAPPA, TRO